SEED subsystem: Archaeal lipids

Archaeal membrane lipids are characterized by (S)-2,3-di-O-geranylgeranylglyceryl phosphate, and variations.

Grochowski, L. L., Xu, H., and White, R. H. 2006. Methanocaldococcus jannaschii uses a modified mevalonate pathway for biosynthesis of isopentenyl diphosphate. J. Bacteriol. 188: 3192-8.
PMID: 16621811


Acetyl-CoA
|
| Acetyl-CoA
|/
| Acetyl-CoA acetyltransferase (EC 2.3.1.9)
|\
| CoA
|
Acetoacetyl-CoA
|
| Acetyl-CoA
|/
| Hydroxymethylglutaryl-CoA synthase (EC 2.3.3.10)
|\
| CoA
|
Hydroxymethylglutaryl-CoA
|
| 2 NADPH
|/
| Hydroxymethylglutaryl-CoA reductase (EC 1.1.1.34)
|\
| 2 NADP+ + CoA
|
Mevalonate
|
| ATP
|/
| Mevalonate kinase (EC 2.7.1.36)
|\
| ADP
|
Mevalonate phosphate
|
| Phosphomevalonate decarboxylase - hypothetical
|\
| H2O
|
Isopentenyl phosphate
|
| ATP
|/
| Isopentenyl phosphate kinase
|\
| ADP
|
Isopentenyl diphosphate


Bacterial version of Mevalonate phosphate to Isopentenyl diphosphate

Mevalonate phosphate
|
| ATP
|/
| Mevalonate phosphate kinase
|\
| ADP
|
Diphosphomevalonate
|
| Diphosphomevalonate decarboxylase (EC 4.1.1.33)
|\
| CO2
|
Isopentenyl diphosphate



Dimethylallyl diphosphate
|
| Isopentenyl-diphosphate delta-isomerase (EC 5.3.3.2)
| or
| Isopentenyl-diphosphate delta-isomerase, FMN-dependent (EC 5.3.3.2)
|
Isopentenyl diphosphate



Polyisoprenoids:

Glycerol-1-phosphate
|
| Geranylgeranyl pyrophosphate
|/
| (S)-3-O-geranylgeranylglyceryl phosphate synthase
|\
| PPi
|
(S)-3-O-geranylgeranylglyceryl phosphate
|
| Geranylgeranyl pyrophosphate
|/
| (S)-2,3-di-O-geranylgeranylglyceryl phosphate synthase
|\
| PPi
|
(S)-2,3-di-O-geranylgeranylglyceryl phosphate

----
(S)-3-O-geranylgeranylglyceryl phosphate synthase:

Identified in Methanothermobacter thermautotrophicus str. Delta H:
Soderberg, T., Chen, A., and Poulter, C. D. 2001. Geranylgeranylglyceryl phosphate synthase. Characterization of the recombinant enzyme from Methanobacterium thermoautotrophicum. Biochemistry 40: 14847-54.

Similar to


----
(S)-2,3-di-O-geranylgeranylglyceryl phosphate synthase:

Identified in.

Similar to PcrB gene of low-G+C gram positive bacteria (e.g., B. subtilis), a gene of unknown function.

Crystalized from Archaeoglobus fulgidus DSM 4304:
Payandeh, J., Fujihashi, M., Gillon, W., and Pai, E. F. 2006. The crystal structure of (S)-3-O-geranylgeranylglyceryl phosphate synthase reveals an ancient fold for an ancient enzyme. J. Biol. Chem. 281: 6070-8.

###############################
LITERATURE